Sf3b4 (MGI:MGI:109580)
Organism: Mus musculus
Type: Gene Ontology causal activity model

Annotated activities:
- Sf3b4 acts causally upstream of or within mRNA splicing, via spliceosome [mutant phenotype: PMID 23636947]